MIR3118-1 (Homo sapiens): relations recorded in Comparative Toxicogenomics Database

MIR3118-1 is affected by chromium(6+) [PMID 35101437].